S-(1-phenyl-2-hydroxyethyl)cysteine
Rattus norvegicus, Comparative Toxicogenomics Database, MeSH C101345

Effects on cell and tissue processes:
- S-(1-phenyl-2-hydroxyethyl)cysteine results in increased cell death, in Kidney Tubules, Proximal (PMID 8661354)
- S-(1-phenyl-2-hydroxyethyl)cysteine results in decreased cellular respiration, in Kidney Tubules, Proximal (PMID 8661354)
- Deferoxamine inhibits the reaction [S-(1-phenyl-2-hydroxyethyl)cysteine results in increased membrane lipid catabolic process], in Kidney Tubules, Proximal (PMID 8661354)
- [S-(1-phenyl-2-hydroxyethyl)cysteine results in decreased abundance of Glutathione] which results in increased membrane lipid catabolic process, in Kidney Tubules, Proximal (PMID 8661354)
- S-(1-phenyl-2-hydroxyethyl)cysteine results in increased membrane lipid catabolic process, in Kidney Tubules, Proximal (PMID 8661354)
- S-(1-phenyl-2-hydroxyethyl)cysteine affects regulation of mitochondrial membrane potential, in Kidney Tubules, Proximal (PMID 8661354)
